Source: MetaCyc pathway diagram

Processes:
1. (2E,5Z)-tetradecenoyl-CoA <=> (3E,5Z)-tetradeca-3,5-dienoyl-CoA
   catalysed by: Δ3-Δ2 -enoyl-CoA isomerase; FadB (inhibited by iodoacetamide, tris-hydrochloride, N-ethylmaleimide)
2. H2O + (3E,5Z)-tetradeca-3,5-dienoyl-CoA => (3E,5Z)-tetradecadienoate + H+ + coenzyme A
   catalysed by: acyl-CoA thioesterase [peroxisome] (inhibited by coenzyme A [peroxisome]); FadM
3. H2O + (2E,5Z)-tetradecenoyl-CoA => (S)-3-hydroxy-(5Z)-tetradecenoyl-CoA
   catalysed by: FadB (inhibited by tris-hydrochloride, iodoacetamide); FadB (inhibited by iodoacetamide, tris-hydrochloride); FadJ

The pathway described above is: oleate β-oxidation

Identifier: PWY0-1337
